ModelSEED biochemistry: compounds

4-Aminosalicylate (cpd01657): formula C7H6NO3, charge -1, mass 152.0; SMILES Nc1ccc(C(=O)[O-])c(O)c1; InChIKey WUBBRNOQWQTFEX-UHFFFAOYSA-M; synonyms 4-Aminosalicylic acid; p-aminosalicylate; KEGG C02518; MetaCyc CPD-8817; ChEBI 137598; reaction: 4-Aminosalicylate + 2-Amino-4-hydroxy-6-hydroxymethyl-7-8-dihydropteridinediphosphate => PPi + 2-hydroxy-7,8-dihydropteroate (rxn53554)
5'-Ribonucleotide (cpd01659): formula C5H8O7PR, charge -2, mass 213.0; SMILES *[C@@H]1O[C@H](COP(=O)([O-])[O-])[C@@H](O)[C@H]1O; KEGG C02520; reaction: H2O + 5'-Ribonucleotide <=> Phosphate + Ribonucleoside (rxn05050)
Isorhodeose (cpd01660): formula C6H12O5, charge 0, mass 164.0; SMILES C[C@H]1OC(O)[C@H](O)[C@@H](O)[C@@H]1O; InChIKey SHZGCJCMOBCMKK-GASJEMHNSA-N; synonyms 6-Deoxy-D-glucose; 6-deoxy-D-glucopyranose; 6-deoxy-D-glucose; 6-deoxyglucose; D-Chinovose; D-Epifucose; D-Glucomethylose; D-Quinovose; KEGG C02522; MetaCyc 6-DEOXY-D-GLUCOSE, D-quinovopyranose
Dehydrovomifoliol (cpd01666): formula C13H18O3, charge 0, mass 222.0; SMILES CC(=O)/C=C/[C@@]1(O)C(C)=CC(=O)CC1(C)C; InChIKey JJRYPZMXNLLZFH-URWSZGRFSA-N; synonyms (4S)-4-hydroxy-3,5,5-trimethyl-4-[(1E)-3-oxobut-1-en-1-yl]cyclohex-2-en-1-one; (6R)-6-Hydroxy-3-oxo-alpha-ionone; (6S)-6-Hydroxy-3-oxo-alpha-ionone; (6S)-6-hydroxy-3-oxo-alpha-ionone; KEGG C02533; ChEBI 4372; reaction: NAD + Vomifoliol <=> NADH + H+ + Dehydrovomifoliol (rxn11605)
Fenprofen calcium (cpd01670): formula C30H26CaO6, charge 0, mass 482.0; SMILES CC(C(=O)[O-])c1cccc(Oc2ccccc2)c1.CC(C(=O)[O-])c1cccc(Oc2ccccc2)c1.[Ca+2]; InChIKey VHUXSAWXWSTUOD-UHFFFAOYSA-L; synonyms Fenoprofen calcium; KEGG C02539
Glycerone sulfate (cpd01671): formula C3H5O6S, charge -1, mass 169.0; SMILES O=C(CO)COS(=O)(=O)[O-]; InChIKey ZHFQGMZFDJMJMH-UHFFFAOYSA-M; synonyms Dihydroxyacetone sulfate; KEGG C02543
2-(2-Aminoethyl)indole (cpd01672): formula C10H13N2, charge 1, mass 161.0; SMILES [NH3+]CCc1cc2ccccc2[nH]1; InChIKey WRAUXDQDRDJTKM-UHFFFAOYSA-O; KEGG C02548
Kievitone hydrate (cpd01673): formula C20H22O7, charge 0, mass 374.0; SMILES CC(C)(O)CCc1c(O)cc(O)c2c1OCC(c1ccc(O)cc1O)C2=O; InChIKey QISUKJAAXYVLMA-UHFFFAOYSA-N; synonyms 3-(2,4-dihydroxyphenyl)-5,7-dihydroxy-8-(3-hydroxy-3-methylbutyl)-2,3-dihydro-4H-chromen-4-one; KEGG C02549; MetaCyc CPD-34; ChEBI 17529; reaction: Kievitone hydrate <=> H2O + Kievitone (rxn02586)
Luciferyl sulfate (cpd01674): formula C26H20N3O5S, charge -1, mass 486.0; SMILES O=S(=O)([O-])Oc1c(Cc2ccccc2)nc2c(Cc3ccccc3)nc(-c3ccc(O)cc3)cn12; InChIKey FWTNBXHOBWPZGV-UHFFFAOYSA-M; synonyms 2,8-dibenzyl-6-(4-hydroxyphenyl)imidazo[1,2-a]pyrazin-3-yl sulfate; Renilla luciferyl sulfate; Renilla luciferyl sulfate anion; KEGG C02555; MetaCyc LUCIFERYL-SULFATE; ChEBI 58242; reaction: Adenosine 3-5-bisphosphate + H+ + Luciferyl sulfate => 3-phosphoadenylylsulfate + Renilla luciferin (rxn02249)
N-Acetylimidazole (cpd01677): formula C5H6N2O, charge 0, mass 110.0; SMILES CC(=O)n1ccnc1; InChIKey VIHYIVKEECZGOU-UHFFFAOYSA-N; synonyms 1-Acetyl-1H-imidazole; 1-Acetylimidazole; 1-acetyl-1H-imidazole; Acetylimidazole; KEGG C02560; MetaCyc CPD-434; ChEBI 16984; reaction: Acetyl-CoA + Imidazole <=> CoA + H+ + N-Acetylimidazole (rxn02585)
N-Feruloylglycine (cpd01678): formula C12H12NO5, charge -1, mass 250.0; SMILES COc1cc(/C=C/C(=O)NCC(=O)[O-])ccc1O; InChIKey CLGNQAIRBLDHIN-HWKANZROSA-M; synonyms N-[(2E)-3-(4-hydroxy-3-methoxyphenyl)prop-2-enoyl]glycinate; N-[3-(4-Hydroxy-3-methoxyphenyl)-1-oxo-2-propen-1-yl]glycine; N-feruloylglycinate anion; N-feruloylglycinate(1-); {[(2E)-3-(4-hydroxy-3-methoxyphenyl)prop-2-enoyl]amino}acetate; KEGG C02564; MetaCyc N-FERULOYLGLYCINE; ChEBI 58236; reaction: H2O + N-Feruloylglycine <=> Glycine + Ferulate (rxn02555)
O-Feruloylquinate (cpd01683): formula C17H19O9, charge -1, mass 367.0; SMILES COc1cc(/C=C/C(=O)O[C@H]2C(O)C[C@](O)(C(=O)[O-])C[C@H]2O)ccc1O; InChIKey VTMFDSJJVNQXLT-AARZOWLDSA-M; synonyms 3-O-Feruloylquinic acid; 4-O-feruloyl-D-quinic acid; 5-O-Feruloylquinic acid; KEGG C02572; MetaCyc CPD-416; reaction: CoA + O-Feruloylquinate => Quinate + Feruloyl-CoA (rxn01572)
Phenoxyacetyl-CoA (cpd01687): formula C29H38N7O18P3S, charge -4, mass 898.0; SMILES CC(C)(COP(=O)([O-])OP(=O)([O-])OC[C@H]1O[C@@H](n2cnc3c(N)ncnc32)[C@H](O)[C@@H]1OP(=O)([O-])[O-])[C@@H](O)C(=O)NCCC(=O)NCCSC(=O)COc1ccccc1; InChIKey SBPBPUFWNOBPMN-CECATXLMSA-J; KEGG C02577
Phenylgalactoside (cpd01688): formula C12H16O6, charge 0, mass 256.0; SMILES OC[C@H]1O[C@@H](Oc2ccccc2)[C@H](O)[C@@H](O)[C@H]1O; InChIKey NEZJDVYDSZTRFS-YBXAARCKSA-N; KEGG C02578
Propionylagmatine (cpd01689): formula C8H19N4O, charge 1, mass 187.0; SMILES CCC(=O)NCCCC[NH+]=C(N)N; InChIKey WVTOFVPEEGNUHR-UHFFFAOYSA-O; synonyms Propanoylagmatine; KEGG C02581
Steroid O-sulfate (cpd01692): formula C18H23O4S, charge -1, mass 335.0; SMILES CC12CCCC1C1CCc3cc(OS(=O)(=O)[O-])ccc3C1CC2; InChIKey KFFRVXQLZSOXIX-UHFFFAOYSA-M; synonyms Phenolic steroid O-sulfate; a phenolic steroid 3-O-sulfate; a steroid sulfate; phenolic steroid O-sulfate; steroid O sulfate; KEGG C02590; MetaCyc STEROID-O-SULFATE; ChEBI 177918; reaction: 3-phosphoadenylylsulfate + Phenolic steroid <=> Adenosine 3-5-bisphosphate + H+ + Steroid O-sulfate (rxn02773)
Taurolithocholate (cpd01694): formula C26H44NO5S, charge -1, mass 482.0; SMILES C[C@H](CCC(=O)NCCS(=O)(=O)[O-])[C@H]1CC[C@H]2[C@@H]3CC[C@@H]4C[C@H](O)CC[C@]4(C)[C@H]3CC[C@]12C; InChIKey QBYUNVOYXHFVKC-GBURMNQMSA-M; synonyms 2-[(3alpha-hydroxy-24-oxo-5beta-cholan-24-yl)amino]ethanesulfonate; Taurolithocholic acid; KEGG C02592; MetaCyc TAUROLITHOCHOLATE; ChEBI 17179; reaction: Adenosine 3-5-bisphosphate + H+ + Taurolithocholate sulfate => 3-phosphoadenylylsulfate + Taurolithocholate (rxn02801)
Thien-2-ylacetate (cpd01696): formula C6H5O2S, charge -1, mass 141.0; SMILES O=C([O-])Cc1cccs1; InChIKey SMJRBWINMFUUDS-UHFFFAOYSA-M; synonyms 2-Thienylacetic acid; 2-Thiopheneacetic acid; KEGG C02595
Tolylacetonitrile (cpd01697): formula C9H9N, charge 0, mass 131.0; SMILES Cc1ccccc1CC#N; InChIKey WMGVPDQNPUQRND-UHFFFAOYSA-N; synonyms 2-Methylbezeneacetonitrile; o-Methylbenzyl cyanide; o-Tolylacetonitrile; KEGG C02596
(S)-Mandelonitrile (cpd01702): formula C8H7NO, charge 0, mass 133.0; SMILES N#C[C@@H](O)c1ccccc1; InChIKey NNICRUQPODTGRU-MRVPVSSYSA-N; synonyms (S)-Benzaldehyde cyanohydrin; KEGG C02615; MetaCyc CPD-12701
2-Deoxystreptidine (cpd01708): formula C8H20N6O3, charge 2, mass 248.0; SMILES NC(=[NH2+])N[C@@H]1C[C@H]([NH+]=C(N)N)[C@@H](O)[C@H](O)[C@H]1O; InChIKey PYSUDYHJSLFULD-JDCCYXBGSA-P; synonyms N,N'-Bis(aminoiminomethyl)-2-deoxy-streptamine; KEGG C02628
3-Fluoro-D-alanine (cpd01717): formula C3H6FNO2, charge 0, mass 107.0; SMILES [NH3+][C@@H](CF)C(=O)[O-]; InChIKey UYTSRQMXRROFPU-REOHCLBHSA-N; synonyms (S)-3-Fluoroalanine; beta-fluoro-L-alanine; KEGG C02638; MetaCyc CPD0-1335
3-Methoxytropolone (cpd01718): formula C8H8O3, charge 0, mass 151.0; SMILES COc1ccccc(=O)c1O; InChIKey MSUIQNOEASGXHI-UHFFFAOYSA-N; KEGG C02639
Isoamylamine (cpd01719): formula C5H14N, charge 1, mass 88.0; SMILES CC(C)CC[NH3+]; InChIKey BMFVGAAISNGQNM-UHFFFAOYSA-O; synonyms 3-Methylbutanamine; Isopentylamine; KEGG C02640
4,5-Leukotriene A4 (cpd01721): formula C20H29O3, charge -1, mass 317.0; SMILES CCCCC/C=C\C/C=C\C=C\C=C\C[C@H]1O[C@@H]1CCC(=O)[O-]; InChIKey ANXVUHHMAOYZPG-BOCYDZBOSA-M; KEGG C02645
4-Hydroxy-2-butynal (cpd01724): formula C4H4O2, charge 0, mass 84.0; SMILES O=CC#CCO; InChIKey QAPQYLWHUDXNHY-UHFFFAOYSA-N; synonyms 4-Hydroxybut-2-ynal; 4-hydroxybut-2-ynal; KEGG C02648; MetaCyc 4-HYDROXY-2-BUTYNAL; ChEBI 16711; reaction: NAD + 2-Butyne-1,4-diol <=> NADH + H+ + 4-Hydroxy-2-butynal (rxn02785)
Bromochloromethane (cpd01732): formula CH2BrCl, charge 0, mass 129.0; SMILES ClCBr; InChIKey JPOXNPPZZKNXOV-UHFFFAOYSA-N; synonyms Methylene chlorobromide; bromo(chloro)methane; chlorobromomethane; chloromethyl bromide; monochloromonobromomethane; KEGG C02661; MetaCyc CPD-614; ChEBI 17194; reaction: Formaldehyde + 2 H+ + Cl- + HBr => H2O + Bromochloromethane (rxn02515)
Deoxyribonolactone (cpd01737): formula C5H8O4, charge 0, mass 132.0; SMILES O=C1C[C@H](O)[C@@H](CO)O1; InChIKey YIXDEYPPAGPYDP-IUYQGCFVSA-N; synonyms (4S,5R)-4-hydroxy-5-(hydroxymethyl)dihydrofuran-2(3H)-one; 2,4,5-Trihydroxypentanoic acid gamma-lactone; 2-Deoxy-ribono-1,4-lactone; 2-Deoxyribonolactone; 2-deoxy-D-erythro-pentonic acid gamma-lactone; 2-deoxy-D-erythro-pentono-1,4-lactone; 2-deoxy-D-ribono-1,4-lactone; 2-deoxyribonolactone; KEGG C02674; MetaCyc DEOXYRIBONOLACTONE; ChEBI 17281; reaction: O2 + 2-Oxoglutarate + Deoxyuridine => CO2 + Succinate + Uracil + Deoxyribonolactone (rxn01801)
Dihydrobiochanin A (cpd01738): formula C16H14O5, charge 0, mass 286.0; SMILES COc1ccc(C2COc3cc(O)cc(O)c3C2=O)cc1; InChIKey XPZQBSCTDLGDBP-UHFFFAOYSA-N; synonyms 2,3-Dihydrobiochanin A; 2,3-dihydrobiochanin A; 5,7-dihydroxy-3-(4-methoxyphenyl)-2,3-dihydro-4H-chromen-4-one; dihydrobiochanin-A; KEGG C02675; MetaCyc DIHYDROBIOCHANIN-A; ChEBI 15712; reaction: NADP + Dihydrobiochanin A <=> NADPH + 2 H+ + Biochanin A (rxn02119)
Dimethyl telluride (cpd01739): formula C2H6Te, charge 0, mass 158.0; SMILES C[Te]C; InChIKey YMUZFVVKDBZHGP-UHFFFAOYSA-N; KEGG C02677
Ecdysone palmitate (cpd01742): formula C43H74O7, charge 0, mass 702.0; SMILES CCCCCCCCCCCCCCCC(=O)O[C@@H]1C[C@H]2C(=O)C=C3C(CC[C@]4(C)[C@@H]([C@H](C)[C@H](O)CCC(C)(C)O)CC[C@@]34O)[C@@]2(C)C[C@@H]1O; InChIKey GLFFUXFTPFZULM-AQHFZAGCSA-N; synonyms (22R)-2beta,14,22,25-tetrahydroxy-6-oxo-5beta-cholest-7-en-3beta-yl hexadecanoate; Ecdysone 3-palmitate; ecdysone hexadecanoate; KEGG C02681; MetaCyc CPD-429; ChEBI 17551; reaction: Palmitoyl-CoA + Ecdysone <=> CoA + Ecdysone palmitate (rxn01708)
Glycerol monoester (cpd01744): formula C4H7O4R, charge 0, mass 120.0; KEGG C02688
Heteropyrithiamine (cpd01745): formula C11H13N4, charge 1, mass 201.0; SMILES Cc1ncc(C[n+]2ccccc2)c(N)n1; InChIKey SPQICHFDXHERAC-UHFFFAOYSA-N; synonyms 1-[(4-Amino-2-methylpyrimidin-5-yl)methyl]pyridinium; 1-[(4-amino-2-methylpyrimidin-5-yl)methyl]pyridinium; KEGG C02691; MetaCyc CPD-1826; ChEBI 11222; reaction: Thiamin + Pyridine <=> Heteropyrithiamine + 4-Methyl-5--2-hydroxyethyl-thiazole (rxn02055)
Hexose-1,5-lactone (cpd01746): formula C6H10O6, charge 0, mass 178.0; SMILES O=C1O[C@H](CO)C(O)C(O)C1O; InChIKey PHOQVHQSTUBQQK-UOJHMQKMSA-N; KEGG C02692
L-Citrulline ester (cpd01748): formula C6H13N3O3R, charge 1, mass 175.0; SMILES *OC(=O)[C@@H]([NH3+])CCCNC(N)=O; KEGG C02699
L-Serine O-sulfate (cpd01750): formula C3H6NO6S, charge -1, mass 184.0; SMILES [NH3+][C@@H](COS(=O)(=O)[O-])C(=O)[O-]; InChIKey LFZGUGJDVUUGLK-REOHCLBHSA-M; synonyms (2S)-2-ammonio-3-(sulfonatooxy)propanoate; (2S)-2-azaniumyl-3-(sulfonatooxy)propanoate; O-sulfo-L-serine; O-sulfonato-L-serine; KEGG C02703; MetaCyc CPD-673; ChEBI 57531; reaction: H2O + L-Serine O-sulfate => NH3 + Pyruvate + Sulfate + H+ (rxn00382)
Methyl sulfate (cpd01751): formula CH3O4S, charge -1, mass 111.0; SMILES COS(=O)(=O)[O-]; InChIKey JZMJDSHXVKJFKW-UHFFFAOYSA-M; synonyms Monomethyl sulfate; methyl sulfate anion; monomethyl sulfate; KEGG C02704; MetaCyc CPD-545; ChEBI 58261; reaction: H2O + Methyl sulfate => Sulfate + H+ + Methanol (rxn00846)
Mucus glycoprotein (cpd01752): formula C28H47N5O18, charge 0, mass 741.0; SMILES CC(=O)N[C@H]1[C@H](O[C@H]2[C@H](O)[C@@H](NC(C)=O)C(NC(=O)C[C@H](NC(C)=O)C(N)=O)O[C@@H]2CO)O[C@H](CO)[C@@H](O[C@@H]2O[C@H](CO)[C@@H](O)[C@H](O)[C@@H]2O)[C@@H]1O; InChIKey LUNCCTMWZWBSKQ-QHFAZAOBSA-N; KEGG C02705; MetaCyc CPD-8582; reaction: Palmitoyl-CoA + Mucus glycoprotein <=> CoA + O-Palmitoylglycoprotein (rxn02824)
N-Acetylhexosamine (cpd01755): formula C8H15NO6, charge 0, mass 221.0; SMILES CC(=O)NC1C(O)OC(CO)C(O)C1O; InChIKey OVRNDRQMDRJTHS-UHFFFAOYSA-N; KEGG C02711
N-Acyl-L-aspartate (cpd01759): formula C5H4NO5R, charge -2, mass 159.0; SMILES *C(=O)N[C@@H](CC(=O)[O-])C(=O)[O-]; KEGG C02715; reaction: H2O + H+ + N-Acyl-L-aspartate <=> L-Aspartate + Carboxylic acid (rxn00390)